A compound

Properties
- Formula: C2HNOR2

Reactions
- this compound <=> Cyanide ion + Aldehyde (R01409, EC 4.1.2.10, 4.1.2.11)
- this compound <=> Ketone + Cyanide ion (R02811, EC 4.1.2.10, 4.1.2.11)
- UDP-glucose + this compound <=> Cyanoglycoside + UDP (R04948, EC 2.4.1.178, 2.4.1.63)
- Cyanoglycoside + H2O <=> this compound + D-Glucose (R04949, EC 3.2.1.21)

This compound is Cyanohydrin.
KEGG compound C05712

Comment
- Generic compound in reaction hierarchy

Cross-references
- PubChem: 8019
